Reaction: diphosphate (MNXM11) + AMP (MNXM728294) + Phosphatidylethanolamine (ditetradecanoyl, n-C14:0) (MNXM733473) = tetradecanoate (MNXM314) + PE(0:0/14:0) (MNXM34809) + ATP (MNXM3)
Mass and charge balanced.
Compounds:
- diphosphate (MNXM11; chebi:33019), HO7P2, charge -3, SMILES [H]OP(=O)([O-])OP(=O)([O-])[O-]
- AMP (MNXM728294; chebi:456215), C10H12N5O7P, charge -2, SMILES NC1=NC=NC2=C1N=CN2[C@@H]1O[C@H](COP(=O)([O-])[O-])[C@@H](O)[C@H]1O
- Phosphatidylethanolamine (ditetradecanoyl, n-C14:0) (MNXM733473; biggM:pe140), C33H66NO8P, charge 0, SMILES CCCCCCCCCCCCCC(=O)OCC(COP(=O)([O-])OCC[NH3+])OC(=O)CCCCCCCCCCCCC
- tetradecanoate (MNXM314; chebi:30807), C14H27O2, charge -1, SMILES CCCCCCCCCCCCCC(=O)[O-]
- PE(0:0/14:0) (MNXM34809; chebi:145244), C19H40NO7P, charge 0, SMILES CCCCCCCCCCCCCC(=O)O[C@H](CO)COP(=O)(O)OCCN
- ATP (MNXM3; chebi:30616), C10H12N5O13P3, charge -4, SMILES NC1=NC=NC2=C1N=CN2[C@@H]1O[C@H](COP(=O)([O-])OP(=O)([O-])OP(=O)([O-])[O-])[C@@H](O)[C@H]1O

The same reaction in each source database:
- BiGG: AMP C10H12N5O7P + Phosphatidylethanolamine (ditetradecanoyl, n-C14:0) + Diphosphate = 2-Acyl-sn-glycero-3-phosphoethanolamine (n-C14:0) + ATP C10H12N5O13P3 + Tetradecanoate (n-C14:0)

Names: 2-acyl-glycerophospho-ethanolamine acyltransferase (n-C14:0)

Source identifiers: BiGG 2AGPEAT140
MetaNetX MNXR94758
